A KEGG ortholog group

## Functional classification
- KEGG Orthology (KO) > Brite Hierarchies > Protein families: signaling and cellular processes > Ion channels
- Ion channels > Voltage-gated cation channels > Transient receptor potential channel (TRP)

This ortholog is transient receptor potential cation channel subfamily C member 2.
KEGG ortholog K04965
Symbol: TRPC2

## Genes in model organisms
- Mus musculus (house mouse): Xntrpc, Trpc2
- Rattus norvegicus (rat): Trpc2
- Danio rerio (zebrafish): trpc2a, trpc2b

## Cross-references
- GO: 0015279
- TC: 1.A.4.1

## References
- Zhang P et al. Odors activate dual pathways, a TRPC2 and a AA-dependent pathway, in mouse vomeronasal neurons. Am J Physiol Cell Physiol 298:C1253-64 (2010) PMID:20147653
